Emerging role of triggering receptor expressed on myeloid cell-2 in malignant tumor
The emerging role of triggering receptor expressed on myeloid cell-2 in malignant tumor. Yahui Wang, et al. Cent Eur J Immunol. 2022;47(4):373-381. PMC9901261, F1

Structure of TREM2 and related signaling pathway. After binding to the ligand, the extracellular domain of TREM2 transmits a relevant signal to its associated DAP12 via the lysine residue in its transmembrane domain followed by the phosphorylation of immunoreceptor tyrosine-based activation motif (ITAM) in DAP12. This process leads to the activation of spleen tyrosine kinase (SYK) thus activating a cascade of downstream signaling pathways, including phospholipases C (PLC) activation induced calcium ion mobilization and activated Ras gene mediated extracellular regulated protein kinase (ERK) activation

Candidate Homo sapiens genes, from OCR of the figure and alias matching: ADAM10, ADAM17, SYK, SRC
Candidate Mus musculus genes, from OCR of the figure and alias matching: Adam10, Adam17, Syk, Src, ras
